Reaction: diphosphate (MNXM11) + N(6)-(dimethylallyl)adenosine 5'-phosphate (MNXM2134) = dimethylallyl diphosphate (MNXM132) + AMP (MNXM728294)
Mass and charge balanced.
Compounds:
- diphosphate (MNXM11; chebi:33019), HO7P2, charge -3, SMILES [H]OP(=O)([O-])OP(=O)([O-])[O-]
- N(6)-(dimethylallyl)adenosine 5'-phosphate (MNXM2134; chebi:57526), C15H20N5O7P, charge -2, SMILES CC(C)=CCNC1=NC=NC2=C1N=CN2[C@@H]1O[C@H](COP(=O)([O-])[O-])[C@@H](O)[C@H]1O
- dimethylallyl diphosphate (MNXM132; chebi:57623), C5H9O7P2, charge -3, SMILES CC(C)=CCOP(=O)([O-])OP(=O)([O-])[O-]
- AMP (MNXM728294; chebi:456215), C10H12N5O7P, charge -2, SMILES NC1=NC=NC2=C1N=CN2[C@@H]1O[C@H](COP(=O)([O-])[O-])[C@@H](O)[C@H]1O

The same reaction in each source database:
- KEGG: Dimethylallyl diphosphate + AMP <=> Diphosphate + N6-(delta2-Isopentenyl)-adenosine 5'-monophosphate
- MetaCyc: prenyl diphosphate + AMP => N6-prenyladenosine 5'-phosphate + diphosphate
- Rhea: dimethylallyl diphosphate + AMP = N(6)-(dimethylallyl)adenosine 5'-phosphate + diphosphate
- SABIO-RK: AMP + Dimethylallyl diphosphate = Diphosphate + N6-(delta2-Isopentenyl)-adenosine 5'-monophosphate
- ModelSEED: AMP + DMAPP = PPi + H+ + Isopentenyl-AMP

Names: 2-isopentenyl-diphosphate:AMP delta2-isopentenyltransferase; 2-Isopentenyl-diphosphate:AMP delta2-isopentenyltransferase; R04038; adenylate dimethylallyltransferase; adenylate isopentenyltransferase; cytokinin synthase; dimethylallyl-diphosphate:AMP dimethylallyltransferase; isopentenyltransferase; RXN-4307.d; RXN-4307.m; adenylate dimethylallyltransferase (AMP-dependent)
EC numbers: 2.5.1.27 (adenylate dimethylallyltransferase (AMP-dependent))
Source identifiers: KEGG R04038, MetaCyc RXN-4307, Rhea 15285, SABIO-RK 3773, ModelSEED rxn02836, ModelSEED rxn23922, ModelSEED rxn23923
MetaNetX MNXR108610
